Transcriptional regulatory protein BasR (basR, b4113, UniProt P30843)

Organism: Escherichia coli K-12 MG1655
General function: transcription, DNA-templated
Specific function: Member of the two-component regulatory system BasS/BasR. BasR induces the transcription of the ugd, ais, arnBCADTEF and eptA-basRS loci, all involved in resistance to polymyxin (By similarity).

Pathways:
Cationic antimicrobial peptide (CAMP) resistance (eco01503)

Gene Ontology:
Function: cytoplasm; DNA binding; phosphorelay response regulator activity; phosphorelay signal transduction system; regulation of transcription, DNA-templated; response to antibiotic; response to iron(III) ion; transcription, DNA-templated